Pathway figure: Hierarchical control of GLP-1 secretion
Paper: Spatiotemporal Modeling of Triggering and Amplifying Pathways in GLP-1 Secreting Intestinal L Cells. Alessia Tagliavini, et al. Biophys J. 2017 Jan 10;112(1):162-171. PMC5232896, F9
Automatic matches of the figure's words to Homo sapiens gene names (unchecked): SLC5A1, SLC2A2, ATP8A2, GCG, GLP1R, ZGLP1

Caption: Hierarchical control of GLP-1 secretion. SGLT1 is responsible for glucose sensing in the triggering pathway (solid arrows) involving electrical activity and Ca2+ elevations, which trigger exocytosis and GLP-1 release. In the amplifying pathway (dashed arrows), GLUT2 promotes glucose influx that increases metabolic factors, e.g., ATP, that augment the secretory response at a given Ca2+ level.
